# Taste 1 receptors
Organism: Homo sapiens
Source: scConnect, family

Members (3):
1. TAS1R1, TAS1R2, TAS1R3